CellML model, repository ModelEngineering/ExplorerSB: Modelling the Hypothalamic Control of Growth Hormone Secretion

Publication: PMID 16280026

This particular CellML model describes the pituitary model of the published article. The units have been checked and are consistent and the model runs in both OpenCell and COR to replicate the published results (as shown in figure 3B of the paper).
Abstract: Here, we construct a mathematical model of the hypothalamic systems that control the secretion of growth hormone (GH). The work extends a recent model of the pituitary GH system, adding representations of the hypothalamic GH-releasing hormone (GHRH) and somatostatin neurones, each modelled as a single synchronised unit. An unpatterned stochastic input drives the GHRH neurones generating pulses of GHRH release that trigger GH pulses. Delayed feedback from GH results in increased somatostatin release, which inhibits both GH secretion and GHRH release, producing an overall pattern of 3-h pulses of GH secretion that is very similar to the secretory profile observed in male rats. Rather than directly stimulating somatostatin release, GH feedback triggers a priming effect, increasing releasable stores of somatostatin. Varying this priming effect to reduce the effect of GH can reproduce the less pulsatile form of GH release observed in the female rat. The model behaviour is tested by comparison with experimental observations with a range of different experimental protocols involving GHRH injections and somatostatin and GH infusion.
The complete original paper reference is cited below:
Modelling the hypothalamic control of growth hormone secretion, D. J. MacGregor and G. Leng, 2005, Journal of Neuroendocrinology, volume 17, 788-803. PubMed ID: 16280026

Component r
  values: r = 0 nanomolar, k6 = 5 first order rate constant
  d(r)/dtime = Ir - k6 * r
  Ir = {0 if time >= 0 and time <= 90; 10 if time >= 91 and time <= 92; 0 if time >= 93 and time <= 113; 10 if time >= 114 and time <= 115; 0 if time >= 116 and time <= 136; 10 if time >= 137 and time <= 138; 0 if time >= 139 and time <= 159; 10 if time >= 160 and time <= 161; 0 if time >= 162 and time <= 252; 10 if time >= 253 and time <= 254; 0 if time >= 255 and time <= 275; 10 if time >= 276 and time <= 277; 0 if time >= 278 and time <= 298; 10 if time >= 299 and time <= 300; 0 if time >= 301 and time <= 321; 10 if time >= 322 and time <= 323; otherwise 0}
Component s
  values: s = 0 nanomolar
  d(s)/dtime = Is - k7 * s
Component f
  values: f = 0.3, k1 = 0.1 second order rate constant, k2 = 0.002 first order rate constant, k3 = 0.018 first order rate constant, sb = 0.029, delta_b = 0.3
  d(f)/dtime = -k1 * (r + c) * f + (k2 + k3 * phi_b_s) * (1 - f)
  phi_b_s = 1 / (1 + exp((-(log10(1 * s) - sb)) / delta_b))
Component h
  values: h = 0 nanomolar, k4 = 9 first order rate constant, k5 = 71 first order rate constant, sr = -0.56, delta_r = 0.3
  d(h)/dtime = j1 * ((k4 + k5 * (1 - phi_r_s)) * (r + c) * f - k8 * h)
  phi_r_s = 1 / (1 + exp((-(log10(1 * s) - sr)) / delta_r))
Component model_parameters
  values: j1 = 10, k7 = 5 first order rate constant, k8 = 0.07 first order rate constant, c = 0.01 nanomolar
  Is = {10 if time > 0 and time <= 90; 0 if time > 90 and time <= 180; 10 if time > 180 and time <= 270; 0 if time > 270 and time <= 360; otherwise 0}